# Biflorin
KEGG compound C08996

[Properties]
  Formula: C16H18O9
  Exact mass: 354.0951
  Mol weight: 354.31

[Classification]
  Lipids > PK  Polyketides > PK13 Aromatic polyketides > PK1311 Benzopyranoids
  Phytochemical compounds > Polyketides > Pyrones > Chromones
  Glycosides > C-glycosides

[Cross-references]
  CAS: 89701-85-9
  PubChem: 11188
  KNApSAcK: C00002417
  NIKKAJI: J148.902J
